Metabolic targeting of pantothenate by medium chain fats in glioblastoma cells
Metabolic targeting of pantothenate by medium chain fats in glioblastoma cells. Erwann Pain, et al. BMC Cancer. 2026;26(NA). PMC13181877, F3

Analysis of transcription changes in Oxidative Phosphorylation related genes in GBM cells following MCFA treatment: A Schematic of oxidative phosphorylation, where complex I, II, and III pump protons from NADH and FADH2 in the mitochondrial intermembrane space, creating an electrochemical proton gradient. ATP synthase uses the energy provided by this gradient to synthesise ATP. B Heatmaps of significant changes in gene expression in oxidative phosphorylation genes following treatment with decanoic acid (150 μM), octanoic acid (150 μM) or DA:OA (120:30 μM decanoic: octanoic acid), from 3 independent samples (n = 3), showing genes with significant alteration of expression in at least one of the treatment conditions where expression changes are represented as log2(fold change), where a value of 1 corresponds to a doubling of expression and − 1 corresponds to a halving. C Genes involved in oxidative phosphorylation that were significantly up or downregulated were compared between each treatment condition, with gene expression change in represented in log2(fold change). D Schematic of the pentose phosphate pathway (PPP), glucose is metabolised to produce energy by formation of NADPH. E Genes involved in PPP and F relating to mTOR, insulin and adenosine signalling. Figure C, E and F represent the difference in gene expression between the control and treated conditions for each individual gene

Text mining of the figure suggests these Homo sapiens genes: DAOA, ATP5MC3, COX7C, NDUFS2, NDUFS3, NDUFA3, ATP5F1E, ATP6V0D1, UQCRC1, ATP6AP1, MT-ND2, MT-ND3, MT-ND5, ATP5PD, EIF4EBP1, IGF1R, IRS1, G6PD, PGD, PRKAG2, AK4, H6PD, PGLS, IRS2, AK1
